Curated chemical-gene interactions, Comparative Toxicogenomics Database
Organism: Rattus norvegicus

The compound results in increased expression of mRNA:
- Pparg (PMID 15203375)

The compound results in decreased expression of mRNA:
- Rarb (PMID 15203375)

Interactions in context:
- Vitamin A inhibits the reaction [the compound results in increased expression of PPARG mRNA] (PMID 15203375)
- Vitamin A inhibits the reaction [the compound results in decreased expression of RARB mRNA] (PMID 15203375)

Compound: Safflower Oil (MeSH D012450)
